Relations of Homo sapiens ADAM32 in Comparative Toxicogenomics Database, through Pathway Commons

ADAM32 is affected by N(alpha)-methyl-L-tryptophan [PMID 31054353]; S-(1,2-dichlorovinyl)-L-cysteine [PMID 35811015]; aflatoxin B1 [PMID 28458013]; aristolochic acid A [PMID 33212167]; benzo[a]pyrene [PMID 30157460]; cisplatin [PMID 27392435]; diallyl disulfide [PMID 36758788]; doxorubicin [PMID 29803840]; lipopolysaccharide [PMID 35811015]; malathion [PMID 37047231]; nickel sulfate [PMID 22714537]; potassium chromate [PMID 22714537].